# Receptor tyrosine phosphatase (RTP) family
Organism: Homo sapiens
Source: scConnect, family

Members (20):
- PTPRA, PTPRB, PTPRC, PTPRD, PTPRE, PTPRF, PTPRG, PTPRH, PTPRJ, PTPRK, PTPRM, PTPRN, PTPRN2, PTPRO, PTPRQ, PTPRR, PTPRS, PTPRT, PTPRU, PTPRZ1